COA3-HSPA9-TIMM44-TIM23(sort) complex, mitochondrial
Homo sapiens, CORUM

Expected subunits of the TIM23 complex such as TIM17A, TIM17B, and TIM44 with TIM23, TIM21, and TIM50 were identified. Moreover, in case of TIM21FLAG, subunits of the MITRAC assembly intermediate were also identified. This was expected, since TIM21 shuttles between the translocase and MITRAC assembly intermediates of COX1. Additionally, in all analyses, a protein named ROMO1 (ROS modulator 1) was identified. ROMO1 was efficiently co-isolated with TIM21FLAG along with TIM50, TIM23, COX1, and MITRAC12. ROMO1 participates in coupling TIM21 to the TIM23 complex. Human TIM21 associates with the TIM23 complex but is dispensable for protein import. In addition, it is a constituent of the MITRAC complex, which represents an assembly intermediate of cytochrome c oxidase. ROMO1 as a translocase constituent with an exceptionally short half-life.

Synonyms: MITRAC12-mtHSP70-TIM44-TIM23(sort) complex, mitochondrial
Functions: PAM complex, Tim23 associated import motor; mitochondrion; mitochondrial inner membrane; TIM23 mitochondrial import inner membrane translocase complex; protein targeting to mitochondrion; mitochondrial transport; heat shock protein binding
Cell line: HEK293T cell line
Purification: coimmunoprecipitation; mass spectrometry studies of complexes; western blot
Reference: PMID 30598479

Subunits (8):
- HSPA9 (heat shock protein family A (Hsp70) member 9): Stress-70 protein, mitochondrial
- TIMM17A (translocase of inner mitochondrial membrane 17A): Mitochondrial import inner membrane translocase subunit Tim17-A
- TIMM44 (translocase of inner mitochondrial membrane 44): Mitochondrial import inner membrane translocase subunit TIM44
- COA3 (cytochrome c oxidase assembly factor 3): Cytochrome c oxidase assembly factor 3 homolog, mitochondrial
- TIMM23 (translocase of inner mitochondrial membrane 23): Mitochondrial import inner membrane translocase subunit Tim23
- TIMM50 (translocase of inner mitochondrial membrane 50): Mitochondrial import inner membrane translocase subunit TIM50
- ROMO1 (reactive oxygen species modulator 1): Reactive oxygen species modulator 1
- TIMM21 (translocase of inner mitochondrial membrane 21): Mitochondrial import inner membrane translocase subunit Tim21
